QTRT1 (Homo sapiens): relations recorded in Comparative Toxicogenomics Database
Gene-to-gene relations here were derived automatically, often by joining two papers through a shared chemical. They need not mean that one gene acts on the other.

QTRT1 has its expression controlled by PPARA [PMID 19710929].
QTRT1 is affected by Arsenic [PMID 25304211]; Arsenic Trioxide [PMID 19364129]; N(alpha)-methyl-L-tryptophan [PMID 31054353]; Resveratrol [PMID 23557933]; Selenium [PMID 19244175]; Vitamin E [PMID 19244175]; all-trans-retinoic acid [PMID 33167477]; benzo[a]pyrene [PMID 27901495]; carbamazepine [PMID 25979313]; copper(II) sulfate [PMID 19549813]; cyclosporin A [PMID 25562108]; doxorubicin [PMID 29803840]; ivermectin [PMID 32959892]; paracetamol [PMID 25704631, 33387578]; pirinixic acid [PMID 19710929]; ribonucleotide; urethane [PMID 28818685]; valproic acid [PMID 25979313, 29154799].